Pathway figure: CaMKII-Mediated CREB Phosphorylation Is Involved in Ca2+-Induced BDNF mRNA Transcription and Neurite Outgrowth Promoted by Electrical Stimulation
Paper: CaMKII-Mediated CREB Phosphorylation Is Involved in Ca2+-Induced BDNF mRNA Transcription and Neurite Outgrowth Promoted by Electrical Stimulation. Xiaodong Yan, et al. PLoS One. 2016;11(9):e0162784. PMC5017744, F8

Caption: . Potential scheme for the Ca2+-CaMKII-CREB signaling pathway that is involved in ES-induced neurite outgrowth and BDNF transcription.
